Curated chemical-gene interactions, Comparative Toxicogenomics Database
Organism: Oryzias latipes

The compound results in decreased expression of mRNA:
- AHR, CYP1A, NR1I2 (PMID 24962053)

The compound results in increased expression of mRNA:
- CYP26B1, RARG, TP53 (PMID 24962053)

The compound affects the expression of mRNA:
- CYP3A40 (PMID 24962053)

Interactions in context:
- the compound binds to and results in increased activity of AHR protein (PMID 24962053)

Compound: triadimefon (MeSH C032910)
